Target: ACSL3
Organism: Homo sapiens
Identifier: O95573
Protein name: Fatty acid CoA ligase Acsl3

Regulation collected from pathway and interaction resources:
- Signalling regulators without a cited paper, each activates ACSL3: PPARA, PPARG, RXRA, RXRB, RXRG [Wang]
- AR (Androgen receptor) regulates transcription of ACSL3 [HTRIdb; PMID 20610535]
- NR1H3 (Oxysterols receptor LXR-alpha) induces transcription of ACSL3 [ExTRI, GOA; PMID 20219900]
- PPARD (Peroxisome proliferator-activated receptor delta) induces transcription of ACSL3 [ExTRI, GEREDB, NTNU.Curated; PMID 20308079]
- RXRA (Retinoic acid receptor RXR-alpha) induces transcription of ACSL3 [GOA; PMID 20219900]
- Transcription factors without a cited paper, each regulates transcription of ACSL3: JUN [ReMap, RegNetwork, TRED, DoRothEA confidence B]; PPARA [HOCOMOCO, KEGG, DoRothEA confidence C]; PPARG [KEGG, ReMap, DoRothEA confidence B]
- hsa-miR-26a-1* targets the mRNA of ACSL3 [miRTarBase; PMID 25961460]
- Binding partners, no direction known: NDRG1 [HPRD, SPIKE; PMID 17220478, 17145710]

Intercellular roles and location: intracellular, transmembrane, transmembrane predicted